One subsystem of Imam2013 - Metabolic network in Rhodobacter sphaeroides (iRsp1140) (BioModels MODEL1304240000), a genome-scale metabolic model of Cereibacter sphaeroides: 28 reactions and 7 genes.

- 2 Acetyl-CoA <-> CoA + Acetoacetyl-CoA in the cytosol. thiolase, encoded by RSP_1354 or RSP_3184 or RSP_0745 or RSP_2197.
- Acetyl-CoA + Butanoyl-CoA <-> CoA + 3-Oxohexanoyl-CoA in the cytosol. thiolase, encoded by RSP_1354 or RSP_3184 or RSP_0745 or RSP_2197 or RSP_3536.
- (S)-Hydroxyhexanoyl-CoA + NAD <-> 3-Oxohexanoyl-CoA + NADH + H in the cytosol. 3-hydroxyacyl-CoA dehydrogenase / short chain enoyl-CoA hydratase, encoded by RSP_3535 or RSP_2196.
- Hexanoyl-CoA + Acetyl-CoA <-> CoA + 3-Oxooctanoyl-CoA in the cytosol. thiolase, encoded by RSP_3536.
- (S)-Hydroxyoctanoyl-CoA + NAD <-> 3-Oxooctanoyl-CoA + NADH + H in the cytosol. 3-hydroxyacyl-CoA dehydrogenase / short chain enoyl-CoA hydratase, encoded by RSP_3535 or RSP_2196.
- Octanoyl-CoA + Acetyl-CoA <-> CoA + 3-Oxodecanoyl-CoA in the cytosol. thiolase, encoded by RSP_3536.
- (S)-Hydroxydecanoyl-CoA + NAD <-> 3-Oxodecanoyl-CoA + NADH + H in the cytosol. 3-hydroxyacyl-CoA dehydrogenase / short chain enoyl-CoA hydratase, encoded by RSP_3535 or RSP_2196.
- Decanoyl-CoA + Acetyl-CoA <-> CoA + 3-Oxododecanoyl-CoA in the cytosol. thiolase, encoded by RSP_3536.
- (S)-3-Hydroxydodecanoyl-CoA + NAD <-> 3-Oxododecanoyl-CoA + NADH + H in the cytosol. 3-hydroxyacyl-CoA dehydrogenase / short chain enoyl-CoA hydratase, encoded by RSP_3535 or RSP_2196.
- Lauroyl-CoA + Acetyl-CoA <-> CoA + 3-Oxotetradecanoyl-CoA in the cytosol. thiolase, encoded by RSP_3536.
- (S)-3-Hydroxytetradecanoyl-CoA + NAD <-> 3-Oxotetradecanoyl-CoA + NADH + H in the cytosol. 3-hydroxyacyl-CoA dehydrogenase / short chain enoyl-CoA hydratase, encoded by RSP_3535 or RSP_2196.
- Tetradecanoyl-CoA + Acetyl-CoA <-> CoA + 3-Oxopalmitoyl-CoA in the cytosol. thiolase, encoded by RSP_3536.
- (S)-3-Hydroxyhexadecanoyl-CoA + NAD <-> 3-Oxopalmitoyl-CoA + NADH + H in the cytosol. 3-hydroxyacyl-CoA dehydrogenase / short chain enoyl-CoA hydratase, encoded by RSP_3535 or RSP_2196.
- Propanoyl-CoA + Acetyl-CoA <-> CoA + 2-Methylacetoacetyl-CoA in the cytosol. thiolase, encoded by RSP_3536.
- 5-Methylhex-4-enoyl-CoA + Acetyl-CoA <-> CoA + 7-Methyl-3-oxo-6-octenoyl-CoA in the cytosol. thiolase, encoded by RSP_3536.
- (S)-3-Hydroxyhexadecanoyl-CoA <-> trans-Hexadec-2-enoyl-CoA + H2O in the cytosol. enoyl-CoA hydratase, encoded by RSP_2196.
- (S)-3-Hydroxytetradecanoyl-CoA <-> trans-Tetradec-2-enoyl-CoA + H2O in the cytosol. enoyl-CoA hydratase, encoded by RSP_2196.
- (S)-3-Hydroxydodecanoyl-CoA <-> 2-trans-Dodecenoyl-CoA + H2O in the cytosol. enoyl-CoA hydratase, encoded by RSP_2196.
- (S)-Hydroxydecanoyl-CoA <-> trans-Dec-2-enoyl-CoA + H2O in the cytosol. enoyl-CoA hydratase, encoded by RSP_2196.
- (S)-Hydroxyoctanoyl-CoA <-> trans-Oct-2-enoyl-CoA + H2O in the cytosol. enoyl-CoA hydratase, encoded by RSP_2196.
- (S)-Hydroxyhexanoyl-CoA <-> trans-Hex-2-enoyl-CoA + H2O in the cytosol. enoyl-CoA hydratase, encoded by RSP_2196.
- (S)-3-Hydroxybutanoyl-CoA -> Crotonoyl-CoA + H2O in the cytosol. enoyl-CoA hydratase, encoded by RSP_2196.
- 3-Hydroxyisovaleryl-CoA <-> 3-Methylcrotonyl-CoA + H2O in the cytosol. enoyl-CoA hydratase, encoded by RSP_2196.
- 3-Methylcrotonyl-CoA + Acetyl-CoA <-> CoA + 5-Methyl-3-oxo-4-hexenoyl-CoA in the cytosol. thiolase, encoded by RSP_3536.
- (S)-3-Hydroxyisobutyryl-CoA <-> 2-Methylprop-2-enoyl-CoA + H2O in the cytosol. enoyl-CoA hydratase, encoded by RSP_2196.
- (2S,3S)-3-Hydroxy-2-methylbutanoyl-CoA <-> 2-Methylbut-2-enoyl-CoA + H2O + H in the cytosol. enoyl-CoA hydratase, encoded by RSP_2196.
- 3-Hydroxy-5-methylhex-4-enoyl-CoA <-> (2E)-5-Methylhexa-2,4-dienoyl-CoA + H2O in the cytosol. enoyl-CoA hydratase, encoded by RSP_2196.
- 3-Hydroxypropionyl-CoA <-> Propenoyl-CoA + H2O in the cytosol. enoyl-CoA hydratase, encoded by RSP_2196.

Subsystem: Fatty acid metabolism